beta-glucan degradation locus of Streptomyces griseus (PUL0573)
============================================================

Experimentally studied polysaccharide utilization locus (dbCAN-PUL).
Substrate: beta-glucan
Direction: degradation
Organism: Streptomyces griseus
Genome: NC_010572.1, 5564640-5570805
Loci: SGR_RS23570-SGR_RS23590
Evidence: enzyme activity assay, electrophoretic mobility shift assay, RT-PCR, qRT-PCR
PMID: 19648249
CAZyme families: GH1
Paper: CebR as a master regulator for cellulose/cellooligosaccharide catabolism affects morphological development in Streptomyces griseus. 19648249, J Bacteriol. 2009 Oct;191(19):5930-40. doi: 10.1128/JB.00703-09. Epub 2009 Jul 31.

Streptomyces griseus mutants exhibiting deficient glucose repression of beta-galactosidase activity on lactose-containing minimal medium supplemented with a high concentration of glucose were isolated. One of these mutants had a 12-bp deletion in cebR, which encodes a LacI/GalR family regulator. Disruption of cebR in the wild-type strain caused the same phenotype as the mutant, indicating that CebR is required for glucose repression of beta-galactosidase activity. Recombinant CebR protein bound to a 14-bp inverted-repeat sequence (designated the CebR box) present in the promoter regions of cebR and the putative cellobiose utilization operon, cebEFG-bglC. The DNA-binding activity of CebR was impaired by cellooligosaccharides, including cellobiose, cellotriose, cellotetraose, cellopentaose, and cellohexaose. In agreement with this observation, transcription from the cebE and cebR promoters was greatly enhanced by the addition of cellobiose to the medium. Seven other genes containing one or two CebR boxes in their upstream regions were found in the S. griseus genome. Five of these genes encode putative secreted proteins: two cellulases, a cellulose-binding protein, a pectate lyase, and a protein of unknown function. These five genes and cebEFG-bglC were transcribed at levels 4 to 130 times higher in the DeltacebR mutant than in the wild-type strain, as determined by quantitative reverse transcription-PCR. These findings indicate that CebR is a master regulator of cellulose/cellooligosaccharide catabolism. Unexpectedly, the DeltacebR mutant formed very few aerial hyphae on lactose-containing medium, demonstrating a link between carbon source utilization and morphological development.

Genes in order:

SGR_RS23570, 1-1323 (+): transporter, TC 3.A.1.1.23
SGR_RS23575, 1492-2490 (+): transporter, TC 3.A.1.1.23
SGR_RS23580, 2505-3425 (+): transporter, TC 3.A.1.1.23
SGR_RS23585, 3492-4949 (+): CAZyme, GH1
SGR_RS23590, 5129-6166 (+): transcription factor, LacI,DBD-SUPERFAMILY + 0036955